Ortholog: cyclic pyranopterin monophosphate synthase
KEGG ortholog K03637
Symbol: moaC, CNX3
EC: 4.6.1.17

[Reactions catalysed]
* (8S)-3',8-Cyclo-7,8-dihydroguanosine 5'-triphosphate + H2O <=> Precursor Z + Diphosphate (R11372)

[Pathways]
* Folate biosynthesis (map00790)
* Metabolic pathways (map01100)
* Biosynthesis of cofactors (map01240)
* Sulfur relay system (map04122)

[Modules]
* Molybdenum cofactor biosynthesis, GTP => molybdenum cofactor (M00880)

[Functional classification]
* Enzymes > 4. Lyases > 4.6  Phosphorus-oxygen lyases > 4.6.1  Phosphorus-oxygen lyases (only sub-subclass identified to date) > 4.6.1.17  cyclic pyranopterin monophosphate synthase

[Genes in model organisms]
* Arabidopsis thaliana (thale cress): CNX3
* Escherichia coli K-12 MG1655: moaC
* Bacillus subtilis subsp. subtilis 168: moaC
* Oryza sativa japonica (Japanese rice): 4336051
* Mycobacterium tuberculosis H37Rv: moaC2, moaC1, moaC3
* Pseudomonas aeruginosa PAO1: moaC
* Synechocystis sp. PCC 6803: moaC

[Cross-references]
* COG: COG0315
* GO: 0061799

[References]
* Srivastava VK et al. Structural insights into putative molybdenum cofactor biosynthesis protein C (MoaC2) from Mycobacterium tuberculosis H37Rv. PLoS One 8:e58333 (2013) doi:10.1371/journal.pone.0058333
* Schwarz G et al. Molybdenum cofactors, enzymes and pathways. Nature 460:839-47 (2009) doi:10.1038/nature08302
